Curated chemical-gene interactions, Comparative Toxicogenomics Database
Organism: Chrysemys picta

Interactions in context:
- the compound inhibits the reaction [[6-fluorotestosterone co-treated with Norgestrel] binds to and results in increased activity of AR protein] (PMID 33049310)
- the compound binds to and results in increased activity of ESR1 protein (PMID 33049310)

Compound: pendimethalin (MeSH C030856)
